ACVRL1+ACVR2B
Organism: Homo sapiens

Ligands in cell-cell communication lists:
BMP10 (Bone morphogenetic protein 10): listed by ICELLNET v2; Cytokine: TGF; PMID 17878607
GDF2 (Growth/differentiation factor 2): listed by ICELLNET v2; Cytokine: TGF; PMID 22710174, 27481709